Target: ENPP1
Organism: Homo sapiens
Identifier: P22413
Protein name: Ectonucleotide pyrophosphatase/phosphodiesterase family member 1

Regulation collected from pathway and interaction resources:
1. INSR (Insulin receptor) acts on ENPP1 [HINT, HPRD, PhosphoPoint; PMID 10615944, 11289049]
2. HSPA1A (Heat shock 70 kDa protein 1A) activates ENPP1 [SIGNOR; PMID 19083193]
3. HSPA1B (Heat shock 70 kDa protein 1B) activates ENPP1 [SIGNOR; PMID 19083193]
4. RUNX2 (Runt-related transcription factor 2) induces transcription of ENPP1 [NTNU.Curated, SIGNOR, TFactS; PMID 19049325, 20803545]
5. AR (Androgen receptor) regulates transcription of ENPP1 [HTRIdb; PMID 20610535]
6. FGF2 (Fibroblast growth factor 2) induces transcription of ENPP1 [SIGNOR; PMID 19049325]
7. FOSB+JUN complex represses transcription of ENPP1 [ExTRI, NTNU.Curated; PMID 21168404]
8. FOSB+JUNB complex represses transcription of ENPP1 [ExTRI, NTNU.Curated; PMID 21168404]
9. FOSB+JUND complex represses transcription of ENPP1 [ExTRI, NTNU.Curated; PMID 21168404]
10. FOSL1+JUN complex represses transcription of ENPP1 [ExTRI, NTNU.Curated; PMID 21168404]
11. FOSL1+JUNB complex represses transcription of ENPP1 [ExTRI, NTNU.Curated; PMID 21168404]
12. FOSL1+JUND complex represses transcription of ENPP1 [ExTRI, NTNU.Curated; PMID 21168404]
13. FOSL2+JUN complex represses transcription of ENPP1 [ExTRI, NTNU.Curated; PMID 21168404]
14. FOSL2+JUNB complex represses transcription of ENPP1 [ExTRI, NTNU.Curated; PMID 21168404]
15. FOSL2+JUND complex represses transcription of ENPP1 [ExTRI, NTNU.Curated; PMID 21168404]
16. FOS+JUN complex represses transcription of ENPP1 [ExTRI, NTNU.Curated; PMID 21168404]
17. FOS+JUNB complex represses transcription of ENPP1 [ExTRI, NTNU.Curated; PMID 21168404]
18. FOS+JUND complex represses transcription of ENPP1 [ExTRI, NTNU.Curated; PMID 21168404]
19. FOXP3 (Forkhead box protein P3) regulates transcription of ENPP1 [HTRIdb; PMID 20554955]
20. JUN complex represses transcription of ENPP1 [ExTRI, NTNU.Curated; PMID 21168404]
21. JUN (Transcription factor Jun) represses transcription of ENPP1 [NTNU.Curated; PMID 21168404]
22. JUNB complex represses transcription of ENPP1 [ExTRI, NTNU.Curated; PMID 21168404]
23. JUNB+JUND complex represses transcription of ENPP1 [ExTRI, NTNU.Curated; PMID 21168404]
24. JUND complex represses transcription of ENPP1 [ExTRI, NTNU.Curated; PMID 21168404]
25. JUN+JUNB complex represses transcription of ENPP1 [ExTRI, NTNU.Curated; PMID 21168404]
26. JUN+JUND complex represses transcription of ENPP1 [ExTRI, NTNU.Curated; PMID 21168404]
27. MSX2 (Homeobox protein MSX-2) induces transcription of ENPP1 [NTNU.Curated, TFactS; PMID 20803545]

Intercellular roles and location: cell surface, cell surface enzyme, extracellular, intracellular, plasma membrane, plasma membrane transmembrane, receptor, receptor regulator, secreted, transmembrane, transmembrane predicted